MNXR207088: reaction in the MetaNetX namespace

Reaction: cholesterol ester (MNXM1564119) [side 1] = cholesterol ester (MNXM1564119) [side 2]
Mass and charge balanced. Transport between compartments.
Compounds:
- cholesterol ester (MNXM1564119; vmhM:xolest_hs), C28H45O2*, charge 0, SMILES [*]C(=O)O[C@H]1CC[C@@]2(C)C(=CC[C@H]3[C@@H]4CC[C@H]([C@H](C)CCCC(C)C)[C@@]4(C)CC[C@@H]32)C1

The same reaction in each source database:
- VMH XOLESTte: cholesterol ester [extracellular] => cholesterol ester [cytosol]
